L-proline biosynthesis in Xanthomonas citri pv. citri (strain 306)

Class: Amino-acid biosynthesis

Sub-pathway: L-glutamate 5-semialdehyde from L-glutamate
Step 1 of 2: Glutamate 5-kinase, gene proB (XAC2343), UniProt Q8PK34, EC 2.7.2.11
  L-glutamate + ATP = L-glutamyl 5-phosphate + ADP [RHEA:14877]
  Location: Cytoplasm
  Function: Catalyzes the transfer of a phosphate group to glutamate to form L-glutamate 5-phosphate.
  Evidence for the pathway: by sequence model
Step 2 of 2: Gamma-glutamyl phosphate reductase, gene proA (XAC2342), UniProt Q8PK35, EC 1.2.1.41
  L-glutamate 5-semialdehyde + phosphate + NADP(+) = L-glutamyl 5-phosphate + NADPH + H(+) [RHEA:19541]
  Location: Cytoplasm
  Function: Catalyzes the NADPH-dependent reduction of L-glutamate 5-phosphate into L-glutamate 5-semialdehyde and phosphate. The product spontaneously undergoes cyclization to form 1-pyrroline-5-carboxylate.
  Evidence for the pathway: by sequence model
